Subunit: RPS26
Organism: Homo sapiens

Complexes listed under this subunit:
- HT_SC_Cluster315: RPS26, TSR2 [Compleat]